Alizarin (cpd01045) in ModelSEED biochemistry

formula C14H8O4, charge 0, mass 240.0; SMILES O=C1C=Cc2c(c(O)c3ccccc3c2O)C1=O; InChIKey GADFHZPEJJBGDD-UHFFFAOYSA-N

Synonyms: 1,2-Anthraquinonediol; 1,2-Dihydroxyanthraquinone; 1,2-dihydroxy-9,10-anthraquinone; 1,2-dihydroxyanthra-9,10-quinone; 1,2-dihydroxyanthracene-9,10-dione; Alizarin B; Alizarin Red; Az

KEGG C01474; MetaCyc ALIZARIN; ChEBI 16866

Formed in:
- DMAPP + 1-4-Dihydroxy-2-naphthoate => PPi + Alizarin (rxn48207)
Consumed in:
- UDP-glucose + Alizarin => UDP + H+ + 1-Hydroxy-2-(beta-D-glucosyloxy)-9,10-anthraquinone (rxn02550, EC 2.4.1.103)
- Alizarin + UDP-GLUCOSE => UDP + H+ + 1-Hydroxy-2-(beta-D-glucosyloxy)-9,10-anthraquinone (rxn19130, EC 2.4.1.103)
- Alizarin => DMAPP + 1-4-Dihydroxy-2-naphthoate (rxn25376)